# Aerophobin 2
KEGG compound C17163

[Properties]
* Formula: C16H19Br2N5O4
* Exact mass: 502.9804
* Mol weight: 505.16

[Cross-references]
* CAS: 87075-23-8
* PubChem: 96023606
* ChEBI: 80953
* NIKKAJI: J327.327J
